gamma-L-Glu-Gly-Gly (cpd34623) in ModelSEED biochemistry

formula C9H14N3O6, charge -1, mass 260.226; SMILES [NH3+][C@@H](CCC(=O)NCC(=O)NCC(=O)[O-])C(=O)[O-]; InChIKey RWAZIEYJAWTKLB-YFKPBYRVSA-M

Synonyms: gamma-L-glutamyl-glycylglycine

MetaCyc CPD-19395

Formed in:
- Glycylglycine + gamma-glutamyl-p-nitroanilide <=> H+ + p-Nitroaniline + gamma-L-Glu-Gly-Gly (rxn42638)
- GSH + Glycylglycine <=> Cys-Gly + gamma-L-Glu-Gly-Gly (rxn47389)